Compound: 4'-Prenyloxyresveratrol
KEGG compound C10283

## Properties
  Formula: C19H20O4
  Exact mass: 312.1362
  Mol weight: 312.36

## Cross-references
  CAS: 69065-16-3
  PubChem: 12469
  KNApSAcK: C00002900
  NIKKAJI: J972.241F
